Reaction: glycolate (MNXM222) + HX (MNXM727921) = Haloacetate (MNXM729301) + H2O (WATER)
Not balanced or not checked.

The same reaction in each source database:
- ModelSEED: H2O + Haloacetate = Glycolate + HX

Names: Haloacetate halidohydrolase

Source identifiers: ModelSEED rxn14067
MetaNetX MNXR151805
